Organism: Mus musculus
Source: MouseCyc (gene list; steps from MetaCyc)

Reactions in order:
1. D-glucopyranose + ATP => D-glucopyranose 6-phosphate + ADP + H+ (EC 2.7.1.1, 2.7.1.2)
2. α-D-glucose 6-phosphate <=> β-D-fructofuranose 6-phosphate (EC 5.3.1.9)
3. ATP + β-D-fructofuranose 6-phosphate => H+ + ADP + β-D-fructofuranose 1,6-bisphosphate (EC 2.7.1.11)
4. β-D-fructofuranose 1,6-bisphosphate <=> glycerone phosphate + D-glyceraldehyde 3-phosphate (EC 4.1.2.13)
5. glycerone phosphate <=> D-glyceraldehyde 3-phosphate (EC 5.3.1.1)
6. D-glyceraldehyde 3-phosphate + phosphate + NAD+ <=> H+ + 3-phospho-D-glyceroyl phosphate + NADH (EC 1.2.1.12)
   follows step 4
7. 3-phospho-D-glyceroyl phosphate + ADP <=> 3-phospho-D-glycerate + ATP (EC 2.7.2.3)
8. 3-phospho-D-glycerate <=> 2-phospho-D-glycerate (EC 5.4.2.12)
9. 3-phospho-D-glycerate <=> 2-phospho-D-glycerate (EC 5.4.2.11)
   follows step 7
10. 2-phospho-D-glycerate <=> phosphoenolpyruvate + H2O (EC 4.2.1.11)
   follows step 8
11. H+ + phosphoenolpyruvate + ADP => pyruvate + ATP (EC 2.7.1.40)

Genes (17): Gck, Gpi1, Aldob, Aldoa, Aldoc, Aldoart2, Aldoart1, Tpi1, Gapdh, Gapdhs, Gm6498, Pgk2, Pgk1, Pgam2, Pgam1, Pklr, Pkm

This is the pathway anaerobic glycolysis

Identifier: ANAGLYCOLYSIS-PWY
Synonyms: anaerobic glycolysis; Embden-Meyerhof-Parnas pathway; EMP pathway; glycolysis III (glucokinase)
Pathway class: Glycolysis
Part of: homolactic fermentation
Expected taxonomic range: Eukaryota; Bacteria
Key reactions: D-glucopyranose 6-kinase
